MNXR134020: reaction in the MetaNetX namespace

Reaction: N-Succinyl-D-lysine (MNXM164969) = N-Succinyl-L-lysine (MNXM168605)
Not balanced or not checked.
Compounds:
- N-Succinyl-D-lysine (MNXM164969; sabiorkM:24606)
- N-Succinyl-L-lysine (MNXM168605; sabiorkM:24561), C10H18N2O5, charge 0, SMILES NCCCC[C@H](N=C(O)CCC(=O)O)C(=O)O
EC numbers: 5.1.1

The same reaction in each source database:
- SABIO-RK 9810: N-Succinyl-L-lysine = N-Succinyl-D-lysine
